Coating step in COPII-mediated ER to Golgi transport - SAR1B (Human)
Organism: Homo sapiens
Type: Gene Ontology causal activity model
Gene products: PREB, SAR1B, SEC23A, SEC23B, SEC31A

Activities in causal order:
1. guanyl-nucleotide exchange factor activity, enabled by PREB [direct assay: PMID 32358066]
   input: SAR1B [PMID 32358066]
   occurs in: endoplasmic reticulum exit site [PMID 27170179]
   part of: COPII vesicle coat assembly (part of endoplasmic reticulum to Golgi vesicle-mediated transport) [PMID 32358066]
   directly positively regulates (+) step 2 (SAR1B G protein activity) [direct assay: 32358066]
2. G protein activity, enabled by SAR1B [direct assay: PMID 32358066]
   input: SEC23A [PMID 32358066]; SEC23B [PMID 32358066]; SEC31A [PMID 32358066]
   occurs in: endoplasmic reticulum exit site [PMID 23433038]
   part of: COPII vesicle coat assembly (part of endoplasmic reticulum to Golgi vesicle-mediated transport) [PMID 23433038]